VDAC2 (voltage-dependent anion channel 2)
Signalling relations curated in SPIKE. Organism: Homo sapiens.

Downstream: VDAC2 inhibits (-) BAK1 by physical interaction [Cheng 2003, PMID 12881569]
Interacts with: SERINC3 (Y2H) [PMID 17145710, 17353931]; ACTB (Y2H) [PMID 17145710]; BAK1 (IP) [PMID 16189514, 17353931]; DHRS2 (Y2H) [PMID 17145710]; TRAF6 (Y2H) [PMID 17145710]; CYCS (IP) [PMID 16713569]